Relations of Homo sapiens ABLIM1 in Comparative Toxicogenomics Database, through Pathway Commons
This database curates links between chemicals and genes. Its gene-to-gene pairs are inferred by rule, often only because both genes are linked to the same chemical, so the cited papers may not show a direct effect.

ABLIM1 has its expression controlled by TGFB1 [PMID 30165855].
ABLIM1 has its state changed by ABCB1 [PMID 25728017, 28903495]; ALAD [PMID 16341691, 19515364, 20510440, 28903495, 30025905, 30081045]; ALDH2 [PMID 28212632, 28903495]; AQP7 [PMID 11972053, 32406909]; AQP9 [PMID 11972053, 19341753, 32406909]; AS3MT [PMID 28537708, 32406909]; BACH1 [PMID 28903495, 36096218]; CTSL [PMID 23968587, 32406909]; CXCL8 [PMID 25435355, 28238931]; GCLM [PMID 25728017, 28903495]; GSTO1 [PMID 16930657, 32406909]; GSTT1 [PMID 25728017, 28903495]; HECTD4 [PMID 28212632, 28903495]; HSPA1A [PMID 25435355, 31730894]; MT2A [PMID 22005883, 28903495]; MYL2 [PMID 28212632, 28903495]; OGA; PNP [PMID 12928150, 19248796, 32406909]; SLC11A2 [PMID 25483413, 28903495]; SLC4A7 [PMID 17687451, 28903495]; SLCO1B1 [PMID 16479312, 32406909]; STIM1 [PMID 24953315, 28903495]; TRPC1 [PMID 24953315, 28903495]; VDR [PMID 19515364, 20692022, 23433214, 28903495].
ABLIM1 is affected by 17beta-estradiol [PMID 14699072, 20660070, 30165855]; 2-methylcholine [PMID 21179406]; 8-Br-cAMP [PMID 22079614]; Arsenic Trioxide [PMID 20458559]; CGP 52608 [PMID 28238834]; FR900359 [PMID 37730182]; Resveratrol [PMID 12569576]; Silver [PMID 28959546]; acrolein [PMID 32699268]; aflatoxin B1 [PMID 27153756]; all-trans-retinoic acid [PMID 16169686, 33167477]; alpha-pinene [PMID 32699268]; arsenite(3-) [PMID 32406909]; benzene [PMID 20036648]; benzo[a]pyrene [PMID 25435355, 27901495]; bisphenol A [PMID 27685785, 28273538, 29097150, 30951980, 32145629, 32387340 and 2 more]; butan-1-ol [PMID 29432896]; caffeine [PMID 35688186]; calcitriol [PMID 16002434]; cisplatin [PMID 27594783]; coumarin [PMID 35688186]; cyclosporin A [PMID 19770486, 25562108, 27989131]; doxorubicin [PMID 29803840]; enzyme inhibitor [PMID 23301498]; ethanol [PMID 29432896].
ABLIM1 is affected by ethyl methanesulfonate [PMID 23649840]; lead(0) [PMID 28903495]; methyl methanesulfonate [PMID 23649840]; mifepristone [PMID 17584828]; nickel sulfate [PMID 22714537]; ozone [PMID 32699268]; paracetamol [PMID 21420995]; potassium chromate [PMID 22714537]; progesterone [PMID 20660070, 20864642]; quercetin [PMID 35688186]; sodium arsenite [PMID 29301061]; succimer [PMID 26378955]; temozolomide [PMID 31758290]; tert-butyl hydroperoxide [PMID 15336504]; triclosan [PMID 30510588]; volatile organic compound [PMID 32699268].
ABLIM1 is in a complex with G3BP1; RORA.